Automatic matches of the figure's words to Homo sapiens gene names (unchecked): NOTCH1, TNF, CDH1, ZEB1, ZEB2, TWIST1

Caption: NF-κB causes EMT-induced drug resistance. Different factors such as TNF-α, Notch1, isoflavone genistein, microRNA-497, and oxymatrine affect NF-κB pathway. Induction of NF-κB pathway leads to increase of mesenchymal transcription factors such as vimentin, Zeb1, and Zeb2, which leads to EMT and drug resistance
Paper: Revisiting Treatment Strategies: Addressing Epithelial-to-Mesenchymal Transition-Induced Resistance in Hepatocellular Carcinoma. Roghayeh Naserkhaki, et al. BME Front. 2025 Jun 24;6(NA). PMC12187357, F3
Pathway figure: NFKB causes EMT-induced drug resistance
